Ado (MGI:MGI:2685083)
GO-CAM causal activity model. Organism: Mus musculus.

Annotated activities:
- Ado has protein binding; input Rabl2; occurs in testis [physical interaction: PMID 23055941]
Other statements:
- Ado (located in mitochondrion) [high throughput direct assay: PMID 18614015]